Reaction: O2 + 3-O-Methylgallate <-> Methanol + 2-Pyrone-4,6-dicarboxylate (SABIO-RK)
Pathways: Aminobenzoate degradation; Benzoate degradation; Microbial metabolism in diverse environments
KEGG Reaction: R04280